Relations of Homo sapiens ATP6V0A2 in Comparative Toxicogenomics Database, through Pathway Commons
Gene-to-gene relations here were derived automatically, often by joining two papers through a shared chemical. They need not mean that one gene acts on the other.

ATP6V0A2 has its expression controlled by NOG [PMID 27188386].
ATP6V0A2 is affected by 17beta-estradiol [PMID 31614463]; 17beta-hydroxy-5alpha-androstan-3-one [PMID 29581250]; 2-methylcholine [PMID 21179406]; FR900359 [PMID 37730182]; Glyphosate [PMID 34748853]; Lactic Acid [PMID 30851411]; all-trans-retinoic acid [PMID 15498508, 33167477]; atrazine [PMID 22378314]; benzo[a]pyrene [PMID 27901495]; benzo[a]pyrene diol epoxide I [PMID 19150397]; bisphenol A [PMID 34748853]; caffeine [PMID 35688186]; coumarin [PMID 35688186]; cyclosporin A [PMID 20106945]; daidzein [PMID 16963248]; diazinon [PMID 22964155]; dorsomorphin [PMID 27188386]; entinostat [PMID 26272509, 27188386]; genistein [PMID 16963248]; glycitein [PMID 16963248]; hydroxyurea [PMID 34748853]; lead(0) [PMID 28903495]; panobinostat [PMID 26272509, 27188386]; quinolin-8-ol [PMID 21632981]; rotenone [PMID 31648047].
ATP6V0A2 is affected by sarin [PMID 19522546]; sunitinib [PMID 31533062]; tamibarotene [PMID 15498508]; temozolomide [PMID 31758290]; thapsigargin [PMID 29453283]; tunicamycin [PMID 29453283]; valproic acid [PMID 17292431, 23179753, 24935251, 25979313, 26272509, 27188386 and 2 more].